Possible Homo sapiens genes, matched automatically to the figure's text: SLC25A44, C3, MMUT
Possible Mus musculus genes, matched automatically to the figure's text: Slc25a44, C3, H20, Mmut

Caption: Diagram of the mitochondrial branched-chain amino acid (BCAA) catabolic pathway. BCAAs are transported into the mitochondria through SLC25A44, where mitochondrial BCAT (BCATm) catalyzes reversible transamination of BCAAs to produce the branched-chain ketoacids (BCKAs) α-ketoisovalerate (KIV), α-keto-α-methylvalerate (KMV), and α-ketoisocaproate (KIC). BCKAs can be irreversibly oxidized by branched-chain ketoacid dehydrogenase (BCKDH) to form branched-chain acyl-CoA (BC Acyl-CoA) thioesters isovaleryl-CoA (IV-CoA), methylbutyryl-CoA (MB-CoA), and isobutyryl-CoA (IB-CoA), which are retained in the mitochondria for further oxidation to enter the tricarboxylic acid (TCA) cycle as either acetyl-CoA or succinyl-CoA. Succinyl-CoA is also generated as a product of propionyl-CoA metabolism, a substrate formed from the oxidative metabolism of isoleucine and valine, from propionate from gut flora, from odd-chain fatty acid (OC-FA) metabolism, and from metabolism of methionine and threonine in the form of α-ketobutyrate (α-KB). In methylmalonic acidemia, propionylcarnitine (C3), 2-methylcitrate (MCA), and methylmalonic acid (MMA) are accumulated during propionyl-CoA metabolism. 3HIB, 3-hydroxyisobutyrate
Paper: Dissecting the effect of mitochondrial BCAT inhibition in methylmalonic acidemia. Madeline G. Hemmingsen, et al. JCI Insight. 2025 Sep 9;10(17). PMC12487681, F1
Pathway figure: Branched-chain amino acid metabolism
